Caption: Abscission zone (AZ) formation in Arabidopsis and tomato. (Left) Arabidopsis floral organ AZs. Boundary genes contribute at multiple steps. BOP1 and BOP2 are essential for AZ initiation. TALE homeodomain factors ATH1, KNAT6 and KNAT2 promote AZ initiation and are required for AZ maturation. KNAT1 represses this module to position the AZ and prevents premature abscission. ATH1 plays a key regulatory role as it activates the expression of other members of this module. (Right) Tomato pedicel AZs. MADS-box proteins are essential for AZ initiation and upregulate factors that promote meristem activity. Abscission signals downregulate these factors, leading to AZ maturation and cell separation. Tomato BEL4 (SlBL4) promotes J expression. Under low light, WUS negatively regulates KD1 and FUL2, which modulate hormone pathways to promote pedicel abscission
Paper: Abscission zones: cellular interfaces for the programmed separation of organs. Véronique Pautot, et al. Ann Bot. 2025 Jul;136(1). PMC12401889, F4
Pathway figure: Abscission zone (AZ) formation in Arabidopsis and tomato
